Compound: (+)-Neomenthol
KEGG compound C00553

[Properties]
- Formula: C10H20O
- Exact mass: 156.1514
- Mol weight: 156.26

[Reactions]
- (+)-Neomenthol + NADP+ <=> (-)-Menthone + NADPH + H+ (R02548, EC 1.1.1.208)
- Acetyl-CoA + (+)-Neomenthol <=> CoA + Neomenthyl acetate (R08531, EC 2.3.1.69)

[Pathways]
- Monoterpenoid biosynthesis (map00902)
- Biosynthesis of secondary metabolites (map01110)

[Classification]
- Lipids > PR  Prenol lipids > PR01 Isoprenoids > PR0102 C10 isoprenoids (monoterpenes) > PR010209 Menthane monoterpenoids
- Phytochemical compounds > Terpenoids > Monoterpenoids (C10) > Cyclic monoterpenes

[Cross-references]
- CAS: 2216-52-6
- PubChem: 3834
- LIPIDMAPS: LMPR0102090003
- KNApSAcK: C00000825
- NIKKAJI: J215.948A J9.252E
